MNXR166516: reaction in the MetaNetX namespace

Reaction: cysteamine + CO2 = H(+) + L-cysteine
Mass and charge balanced.

The same reaction in each source database:
- Rhea 27746: L-cysteine + H(+) = cysteamine + CO2
